EC 6.2.1.62: 3,4-dihydroxybenzoate--[aryl-carrier protein] ligase

Class: Ligases (EC 6.-.-.-) > Forming carbon-sulfur bonds (EC 6.2.-.-) > Acid--thiol ligases (EC 6.2.1.-)
Reaction catalysed:
- holo-[aryl-carrier protein] + 3,4-dihydroxybenzoate + ATP = 3,4-dihydroxybenzoyl-[aryl-carrier protein] + AMP + diphosphate
Rhea reactions: holo-[aryl-carrier protein] + 3,4-dihydroxybenzoate + ATP = 3,4-dihydroxybenzoyl-[aryl-carrier protein] + AMP + diphosphate (RHEA:62460)
Comments:
- The adenylation domain of the enzyme catalyzes the activation of 3,4-dihydroxybenzoate to (3,4-dihydroxybenzoyl)adenylate, followed by the transfer of the activated compound to the free thiol of a phosphopantetheine arm of an aryl-carrier protein domain.
- The aryl-carrier protein domain may be part of the same protein, or of a different protein.
- This activity is often found as part of a larger non-ribosomal peptide synthase.
Pathways recorded on its proteins:
- Siderophore biosynthesis; petrobactin biosynthesis (1)

Swiss-Prot proteins (1 in 1 organisms):
- Bacillus anthracis: asbC (Q81RQ7)
